Serpina6 (MGI:MGI:88278)
GO-CAM causal activity model. Organism: Mus musculus.

Annotated activities:
- Serpina6 acts causally upstream of or within glucocorticoid metabolic process [PMID 16980625]
- Serpina6 has steroid binding [PMID 8039711]
Other statements:
- Serpina6 (located in extracellular region (part of serum)) [PMID 16980625]